tRNA N6-adenosine threonylcarbamoyltransferase (tsaD, PA0580)

Organism: Pseudomonas aeruginosa PAO1
General function: threonylcarbamoyladenosine biosynthetic process
Specific function: Required for the formation of a threonylcarbamoyl group on adenosine at position 37 (t(6)A37) in tRNAs that read codons beginning with adenine. Is probably involved in the transfer of the threonylcarbamoyl moiety of threonylcarbamoyl-AMP (TC-AMP) to the N6 group of A37, together with TsaE and TsaB. TsaD likely plays a direct catalytic role in this reaction. May also be involved in the metabolism of glycated proteins, but does not show sialoglycoprotease activity against glycophorin A.

Reactions:
a O-sialoglycoprotein + H2O => n a peptide

Metabolites:
Adenosine monophosphate; L-Threonylcarbamoyladenylate

Gene Ontology:
Function: cytosol; glycoprotein binding; identical protein binding; iron ion binding; metalloendopeptidase activity; peptidase activity; proteolysis; threonylcarbamoyladenosine biosynthetic process; transferase activity, transferring acyl groups other than amino-acyl groups